G3BP2
Type: protein
Organism: Homo sapiens
Identifier: Q9UN86
Protein name: Ras GTPase-activating protein-binding protein 2

Curated causal relations that act on it:
1. G3BP1 (Ras GTPase-activating protein-binding protein 1) up-regulates the activity of G3BP2 by binding.
  Evidence (PMID 23279204; Homo sapiens, HEK-293 cell): Ras-GTPase-activating protein SH3 domain-binding protein 1 (G3BP1) is a component of SGs that initiates the assembly of SGs by forming a multimer. In this study, we examined the role of G3BP2, a close relative of G3BP1, in SG formation. Although single knockdown of either G3BP1 or G3BP2 in 293T cells partially reduced the number of SG-positive cells induced by arsenite, the knockdowns of both genes significantly reduced the number. G3BP2 formed a homo-multimer and a hetero-multimer with G3BP1. Moreover, like G3BP1, the overexpression of G3BP2 induced SGs even without stress stimuli.